Organism: Pseudomonas aeruginosa PAO1
Location: Cytoplasmic
General function: transport
Specific function: ATP binding

Protein: probable type II secretion protein (PA2677); also called hplR